MNXR192080: 2,3-dimethylmalate lyase

Reaction: propanoate (MNXM1094052) + pyruvate (MNXM23) = (2R,3S)-2,3-dimethylmalate (MNXM1108563)
Mass and charge balanced.
Compounds:
- propanoate (MNXM1094052; chebi:17272), C3H5O2, charge -1, SMILES CCC(=O)[O-]
- pyruvate (MNXM23; chebi:15361), C3H3O3, charge -1, SMILES CC(=O)C(=O)[O-]
- (2R,3S)-2,3-dimethylmalate (MNXM1108563; chebi:57422), C6H8O5, charge -2, SMILES C[C@H](C(=O)[O-])[C@@](C)(O)C(=O)[O-]
EC numbers: 4.1.3.32 (2,3-dimethylmalate lyase)

The same reaction in each source database:
- Rhea 10472: (2R,3S)-2,3-dimethylmalate = propanoate + pyruvate
